A drug group

The drug group described above: Lorcaserin
KEGG drug group DG03052

Members
- D06613  Lorcaserin hydrochloride (USAN)
- D11566  Lorcaserin hydrochloride hemihydrate

Comment
- ATC code: A08AA11
